One carbon pool by folate in Komagataella phaffii GS115
Subsystem of OptFlux repository model iLC915, a genome-scale metabolic model of Komagataella phaffii GS115. It holds 13 reactions and 8 genes.

reaction | equation | compartment | EC | gene rule | PMID
r251: 5,10-methylenetetrahydrofolate:NAD+ oxidoreductase | NAD+_C21H28N7O14P2 + 5,10-Methylenetetrahydrofolate_C20H23N7O6 ⇌ NADH_C21H29N7O14P2 + 5,10-Methenyltetrahydrofolate_C20H22N7O6 | cytoplasm | - | PAS_chr1-3_0220 | -
r252: 5,10-methylenetetrahydrofolate:NAD+ oxidoreductase | 5,10-Methylenetetrahydrofolate_C20H23N7O6 + NADP+_C21H29N7O17P3 ⇌ NADPH_C21H30N7O17P3 + 5,10-Methenyltetrahydrofolate_C20H22N7O6 | cytoplasm | - | PAS_chr1-3_0220 | -
r307: S-Aminomethyldihydrolipoylprotein:(6S)-tetrahydrofolate | H2O_H2O + 5,10-Methenyltetrahydrofolate_C20H22N7O6 → 5-Formyltetrahydrofolate_C20H23N7O7 | cytoplasm | - | - | -
r1059: 5-Formyltetrahydrofolate cyclo-ligase (ADP-forming) | 5-Formyltetrahydrofolate_C20H23N7O7 + H+_H + ATP_C10H16N5O13P3 → ADP_C10H15N5O10P2 + Orthophosphate_H3PO4 + 5,10-Methenyltetrahydrofolate_C20H22N7O6 | cytoplasm | - | - | -
r256: 5-methyltetrahydrofolate:NADP+ oxidoreductase | 5,10-Methylenetetrahydrofolate_C20H23N7O6 + NADPH_C21H30N7O17P3 + H+_H → 5-Methyltetrahydrofolate_C20H25N7O6 + NADP+_C21H29N7O17P3 | cytoplasm | - | PAS_chr2-2_0145 or PAS_chr2-2_0182 | -
r262: 10-formyltetrahydrofolate:NADP+ oxidoreductase | H2O_H2O + NADP+_C21H29N7O17P3 + 10-Formyltetrahydrofolate_C20H23N7O7 → Tetrahydrofolate_C19H23N7O6 + CO2_CO2 + NADPH_C21H30N7O17P3 + H+_H | cytoplasm | - | - | -
r1063: Formate:tetrahydrofolate ligase (ADP-forming) | Tetrahydrofolate_C19H23N7O6 + Formate_CH2O2 + ATP_C10H16N5O13P3 → ADP_C10H15N5O10P2 + Orthophosphate_H3PO4 + 10-Formyltetrahydrofolate_C20H23N7O7 | cytoplasm | - | PAS_chr1-4_0632 | -
r304: 5,10-Methylenetetrahydrofolate:glycine hydroxymethyltransferase | H2O_H2O + 5,10-Methylenetetrahydrofolate_C20H23N7O6 + Glycine_C2H5NO2 ⇌ Tetrahydrofolate_C19H23N7O6 + L-Serine_C3H7NO3 | cytoplasm | - | PAS_chr4_0415 | -
r253: 5,10-methylenetetrahydrofolate:NAD+ oxidoreductase | NADP+_C21H29N7O17P3 + 5,10-Methylenetetrahydrofolate_C20H23N7O6 ⇌ NADPH_C21H30N7O17P3 + 5,10-Methenyltetrahydrofolate_C20H22N7O6 | mitochondria | - | PAS_chr1-3_0220 | -
r308: S-Aminomethyldihydrolipoylprotein:(6S)-tetrahydrofolate | H2O_H2O + 5,10-Methenyltetrahydrofolate_C20H22N7O6 → 5-Formyltetrahydrofolate_C20H23N7O7 | mitochondria | - | PAS_chr2-2_0492 | -
r1060: 5-Formyltetrahydrofolate cyclo-ligase (ADP-forming) | ATP_C10H16N5O13P3 + H+_H + 5-Formyltetrahydrofolate_C20H23N7O7 → Orthophosphate_H3PO4 + ADP_C10H15N5O10P2 + 5,10-Methenyltetrahydrofolate_C20H22N7O6 | mitochondria | - | PAS_chr4_0247 | -
r263: 10-formyltetrahydrofolate:NADP+ oxidoreductase | NADP+_C21H29N7O17P3 + H2O_H2O + 10-Formyltetrahydrofolate_C20H23N7O7 → NADPH_C21H30N7O17P3 + H+_H + Tetrahydrofolate_C19H23N7O6 + CO2_CO2 | mitochondria | - | - | -
r305: 5,10-Methylenetetrahydrofolate:glycine hydroxymethyltransferase | Glycine_C2H5NO2 + H2O_H2O + 5,10-Methylenetetrahydrofolate_C20H23N7O6 ⇌ L-Serine_C3H7NO3 + Tetrahydrofolate_C19H23N7O6 | mitochondria | - | PAS_chr4_0587 | -